Category: Hyperprolactinemia
Organism: Homo sapiens
Source: DisGeNet, disease

Members (6):
- DRD2, GAD1, GNRH1, LHB, PRL, PRLR